LINC01044 (Homo sapiens): relations recorded in Comparative Toxicogenomics Database

LINC01044 is affected by mesotrione [PMID 34516295].